Compound: Perindopril erbumine
KEGG compound C07707

Properties
Formula: C19H32N2O5. C4H11N
Exact mass: 441.3203
Mol weight: 441.60

Classification
Prodrugs [br08324.html]

Comment
Same as: D00624

Cross-references
CAS: 107133-36-8
PubChem: 9909
ChEBI: 8025
J-GLOBAL: J575.026A
